Pathway: phospholipid metabolism
Organism: Elusimicrobium minutum (strain Pei191)

Class: Lipid metabolism

Member: Phosphate acyltransferase, gene plsX (Emin_0658), UniProt B2KC86, EC 2.3.1.274
  a fatty acyl-[ACP] + phosphate = an acyl phosphate + holo-[ACP] [RHEA:42292]
  Location: Cytoplasm
  Evidence for the pathway: by sequence model
